Slamf6 (MGI:MGI:1353620)
GO-CAM causal activity model. Organism: Mus musculus.

Other statements:
- Slamf6 (located in plasma membrane) [sequence similarity: PMID 11132158]